Pathway figure: Recent Progress in Understanding the Action of Natural Compounds at Novel Therapeutic Drug Targets for the Treatment of Liver Cancer
Paper: Recent Progress in Understanding the Action of Natural Compounds at Novel Therapeutic Drug Targets for the Treatment of Liver Cancer. Yannan Zheng, et al. Front Oncol. 2021;11:795548. PMC8825370, F4
Candidate Homo sapiens genes, from OCR of the figure and alias matching: MTOR, RHOA, GRB2, NF1

Caption: Proposed signalling pathway for the inhibition of migration and invasion. The effect of natural compounds likely occurs through the inhibition of FAK, a GTPase family that regulates MMP-2/-9 expression through PI3K/Ark pathways, the P38 MAPK pathway or the Ras/Raf/Erk signalling pathway to inhibit migration and invasion.
